appb (ZFIN:ZDB-GENE-020220-1)
Organism: Danio rerio
Type: Gene Ontology causal activity model

Annotated activities:
- appb acts causally upstream of or within vasculature development [PMID 24040383]
- appb acts causally upstream of or within axon extension [PMID 23850871]
- appb acts causally upstream of or within neuron projection development [PMID 22545081]
- appb acts causally upstream of or within regulation of Notch signaling pathway [PMID 26994945]
- appb acts causally upstream of or within convergent extension [PMID 19664615]
- appb acts causally upstream of or within regulation of neuron differentiation [PMID 26994945]
- appb acts causally upstream of or within central nervous system development [PMID 23236467]
- appb acts causally upstream of or within axonogenesis [PMID 22545081]